Organism: Homo sapiens
Source: UniProt family, family

Members (8):
CGB1, CGB2, CGB7, CGB8, FSHB, GPHB5, LHB, TSHB

Category: Glycoprotein hormones subunit beta